Organism: Homo sapiens
Location: Secreted
General function: Involved in metal ion binding
Specific function: Likely to play role in the modification of cellular properties that underlie long-term plasticity. Binds to agar matrix in a calcium-dependent manner
Domains: Pentaxin (PF00354)

Associated metabolites:
Calcium; Agar

References:
PMID 15489334, PMID 12690205, PMID 12853948, PMID 8530029

Protein: Neuronal pentraxin-2 (gene NPTX2, UniProt P47972, HMDBP07850, locus 7q21.3-q22.1); also called NP-II, NP2, Neuronal pentraxin II